A mathematical model


Rules and equations
- d(c0)/dt = c1 * baa + ci0 * aia - c0 * (4 * aaa + bia)
- d(c1)/dt = c0 * 4 * aaa + c2 * 2 * baa + ci1 * aia / b1 - c1 * (baa + 3 * aaa + f1 * bia)
- d(c2)/dt = c1 * 3 * aaa + c3 * 3 * baa + ci2 * aia / b2 - c2 * (2 * baa + 2 * aaa + f2 * bia)
- d(c3)/dt = c2 * 2 * aaa + o * 4 * baa + ci3 * aia / b3 - c3 * (3 * baa + aaa + f3 * bia)
- d(o)/dt = c3 * aaa + oi * aia / b4 - o * (4 * baa + f4 * bia)
- d(ci0)/dt = c0 * bia + ci1 * baa / f1 - ci0 * (aia + b1 * 4 * aaa)
- d(ci1)/dt = c1 * f1 * bia + ci0 * b1 * 4 * aaa + ci2 * f1 * 2 * baa / f2 - ci1 * (baa / f1 + aia / b1 + b2 * 3 * aaa / b1)
- d(ci2)/dt = c2 * f2 * bia + ci1 * b2 * 3 * aaa / b1 + ci3 * f2 * 3 * baa / f3 - ci2 * (f1 * 2^baa / f2 + aia / b2 + b3 * 2 * aaa / b2)
- d(ci3)/dt = c3 * f3 * bia + ci2 * b3 * 2 * aaa / b2 + oi * f3 * 4 * baa / f4 - ci3 * (f2 * 3 * baa / f3 + aia / b3 + b4 * aaa / b3)
- d(oi)/dt = o * f4 * bia - oi * f3 * 4 * baa / f4
- v = vhold + heav(t - ton) * heav(toff - t) * (vtest_1 - vhold) + heav(t - toff) * heav(toff_r - t) * (vtest_2 - vhold)
- ek = -80
- aaa = aa0 * exp(aa * v)
- baa = ba0 * exp((-ba) * v)
- aia = ai0 * exp((-ai) * v)
- bia = bi0 * exp(bi * v)
- ika = gkbar * (o + oi) * (v - ek) / scale
- prop = o + oi
- t = time

Functions
- max(x, y) = {x if x > y; otherwise y}
- min(x, y) = {x if x < y; otherwise y}
- heav(x) = {0 if x < 0; 0.5 if x = 0; 1 if x > 0; otherwise 0}
- mod(x, y) = {x - y * ceiling(x / y) if x < 0 xor y < 0; otherwise x - y * floor(x / y)}

Parameters
c0 (c0 = 1) = 1; c1 (c1 = 0) = 0; c2 (c2 = 0) = 0; c3 (c3 = 0) = 0; ci0 (ci0 = 0) = 0; ci1 (ci1 = 0) = 0; ci2 (ci2 = 0) = 0; ci3 (ci3 = 0) = 0; o (o = 0) = 0; oi (oi = 0) = 0; vhold (vhold = -80) = -80; vtest_1 (vtest_1 = 20) = 20
vtest_2 (vtest_2 = -80) = -80; ton (ton = 10) = 10; toff (toff = 160) = 160; toff_r (toff_r = 170) = 170; aa0 (aa0 = 0.6347) = 0.6347; aa (aa = 0.02912) = 0.02912; ba0 (ba0 = 0.1243) = 0.1243; ba (ba = 0.0323) = 0.0323; ai0 (ai0 = 0.05388) = 0.05388; ai (ai = 4.944e-6) = 4.944e-06; bi0 (bi0 = 2.825e-4) = 0.0002825; bi (bi = 4.096e-8) = 4.096e-08
f1 (f1 = 2.303) = 2.303; f2 (f2 = 16.4) = 16.4; f3 (f3 = 265.833) = 265.833; f4 (f4 = 259.12) = 259.12; b1 (b1 = 1.1653) = 1.1653; b2 (b2 = 1.5137) = 1.5137; b3 (b3 = 13.072) = 13.072; b4 (b4 = 529.125) = 529.125; scale (scale = 1) = 1; gkbar (gkbar = 0.0075) = 0.0075

This is hKv4x.ode (SBML model, repository matthiaskoenig/sbmlutils).



XPP model
This model was converted from XPP ode format to SBML using sbmlutils-0.1.5a6.
# Markovian model for human hKv4.3-2 in heart cells which is responsible for the early phase of cardiac repolarization # Greenstein JL et al., Role of the calcium-independent tranisent outward current Ito1 in shaping action # potential morphology and duration. Circ Res 2000;87:1026-1033 # The results are similar to figure 3A of the paper. # Notably, current traces shown in figure 2A were displaced for the the sake of clarity. # Model parameters appears in http://circres.ahajournals.org/cgi/data/87/11/1026/DC1/1. # The model was implemented by Dr. Sheng-Nan Wu, Dr. Ruey J. Sung, Ya-Jean Wang and Jiun-Shian Wu
# Initial values init c0=1, c1=0, c2=0, c3=0 init ci0=0, ci1=0, ci2=0, ci3=0 init o=0, oi=0
# Voltage clamp protocols (double-pulse protocol) par vhold=-80, vtest_1=20, vtest_2=-80 par ton=10, toff=160, toff_r=170 v = vhold+heav(t-ton)*heav(toff-t)*(vtest_1-vhold)+heav(t-toff)*heav(toff_r-t)*(vtest_2-vhold)
# Values of the model parameters par aa0=0.6347, aa=0.02912, ba0=0.1243, ba=0.0323, ai0=0.05388, ai=4.944e-6, bi0=2.825e-4, bi=4.096e-8 par f1=2.303, f2=16.4, f3=265.833, f4=259.12, b1=1.1653, b2=1.5137, b3=13.072, b4=529.125 par scale=1
# Expressions Ek=-80.0 par gkbar=0.0075 aaa = aa0*exp(aa*v) baa = ba0*exp(-ba*v) aia = ai0*exp(-ai*v) bia = bi0*exp(bi*v)
# Gating functions c0' = c1*baa + ci0*aia -c0*(4*aaa + bia) c1' = c0*4*aaa + c2*2*baa + ci1*aia/b1 - c1*(baa + 3*aaa + f1*bia) c2' = c1*3*aaa +c3*3*baa + ci2*aia/b2 - c2*(2*baa +2*aaa + f2*bia) c3' = c2*2*aaa + o*4*baa + ci3*aia/b3 - c3*(3*baa + aaa + f3*bia) o' = c3*aaa + oi*aia/b4 - o*(4*baa + f4*bia) ci0' = c0*bia + ci1*baa/f1 - ci0*(aia + b1*4*aaa) ci1' = c1*f1*bia + ci0* b1*4*aaa +ci2*f1*2*baa/f2 - ci1*(baa/f1 + aia/b1 + b2*3*aaa/b1) ci2' = c2*f2*bia + ci1*b2*3*aaa/b1 + ci3*f2*3*baa/f3 - ci2*(f1*2**baa/f2 + aia/b2 +b3*2*aaa/b2) ci3' = c3*f3*bia + ci2*b3*2*aaa/b2 + oi*f3*4*baa/f4 -ci3*(f2*3*baa/f3 + aia/b3 +b4*aaa/b3) oi' = o*f4*bia - oi*f3*4*baa/f4
aux ika = gkbar*(o+oi)*(v-Ek)/scale aux prop = o+oi
# XPP parameters @ meth=Euler, dt=.01, total=170 @ xplot=t, yplot=ika, yhi=1.1, ylo=-0.1, xlo=-0, xhi=170, bound=500
done
This file has been produced by sbmlutils.
Copyright © 2017 Matthias Koenig
Redistribution and use of any part of this model, with or without modification, are permitted provided that the following conditions are met:
Redistributions of this SBML file must retain the above copyright notice, this list of conditions and the following disclaimer.
Redistributions in a different form must reproduce the above copyright notice, this list of conditions and the following disclaimer in the documentation and/or other materials provided with the distribution.